N-Dimethyl-2-aminoethylphosphonate + Activated methyl group <=> N-Trimethyl-2-aminoethylphosphonate
KEGG reaction R02592

Equation
N-Dimethyl-2-aminoethylphosphonate + Activated methyl group <=> N-Trimethyl-2-aminoethylphosphonate

Compounds
* N-Dimethyl-2-aminoethylphosphonate (C05680, C4H12NO3P)
* N-Trimethyl-2-aminoethylphosphonate (C06459, C5H15NO3P)
* Activated methyl group (C10905)

Substrate-product pairs
* N-Dimethyl-2-aminoethylphosphonate / N-Trimethyl-2-aminoethylphosphonate (RC00496)

Pathways
* Phosphonate and phosphinate metabolism (map00440)
* Metabolic pathways (map01100)

Comment
* incomplete reaction
